# HIPK3
Organism: Homo sapiens
Modification: phosphorylation
Protein name: Homeodomain-interacting protein kinase 3

Substrates and sites (the sources may list a subunit or partner of the modifying enzyme):
- DAXX: Ser668 [PhosphoSite]
- FADD: Ser194 [HPRD, KEA, PhosphoSite, REACH, SIGNOR, Sparser, phosphoELM; PMID 10640736, 11034606, 19413330, 19664995, 20068231, 20230923, 15001534, 16061179, 35096570]